Reaction: phthalazine (CHEBI:36597) + sulfurated eukaryotic molybdenum cofactor(2-) (CHEBI:60102) + FAD (CHEBI:16238) + 2 hydron (CHEBI:15378) => phthalazin-1(2H)-one (CHEBI:34023) +  (CHEBI:X00679) + FADH2 (CHEBI:17877)

Catalytic residues:
- Glu1270 (Glu1270 in PDB 4uhx chain A): electrostatic interaction, electrostatic stabiliser, proton acceptor
- Lys893 (Lys893 in PDB 4uhx chain A): electrostatic interaction, electrostatic stabiliser, proton donor

Mechanism proposal 1 (rating 2 of 3): The step-wise mechanism of oxidation of phthalazine (PHT) to phthalazin-1(2H)-one by hAOX1 begins with protonation of the substrate's N2 atom by Lys893. The hydroxyl group of molybdenum cofactor (Moco) subsequently attacks the substrate, and then a hydride transfer from the substrate to the sulphur atom of the Moco occurs. The rate-limiting step is the hydride transfer, determined by calculated free energy profiles.
Step 1. Proton transfer from Lys893 to PHT. The transfer is barrierless and activates PHT for subsequent nucleophilic attack by the hydroxyl oxygen of the Moco (VI).
Step 2. Deprotonation of the hydroxyl group of the Moco (VI) by Glu1270 and nucleophilic attack on substrate, forming a tetrahedral intermediate.
Step 3. Hydride transfer from substrate to the Moco (VI). This is the rate-limiting step of the reaction and reduces the Mo to (IV) .
Step 4. Single electron reduction and protonation of FAD by Moco (IV) forming Moco (V). Mechanism inferred by curator.
Step 5. Second single electron transfer and proton transfer from water forming FADH2 and oxidising Moco (V) to Moco (VI). Mechanism inferred by curator.
Chemical components: bimolecular nucleophilic addition, inferred reaction step, overall product formed, hydride transfer, proton transfer, electron transfer, intermediate collapse, radical formation, redox reaction, cofactor used, intermediate formation, rate-determining step, radical termination
References: doi:10.2210/pdb4uhx/pdb; doi:10.1021/acscatal.0c02627; doi:10.1039/C6RA19197E; (PMID:25287365); (PMID:17301077)

Mechanism proposal 2 (rating 2 of 3): Concerted mechanism. Moco-bound OH makes a nucleophilic attack on the carbon atom of the substrate, whilst the H atom is transferred to the S atom of the Moco. Supported by kinetic isotopic effects.
Step 1. Moco-bound OH makes a nucleophilic attack on the carbon atom of the substrate, whilst hydride transfer occurs to the S atom of the Moco. Reduces Moco (VI) to Moco (IV).
Step 2. Single electron reduction and protonation of FAD by Moco (IV) forming Moco (V). Mechanism inferred by curator.
Step 3. Second single electron transfer and proton transfer from water forming FADH2 and oxidising Moco (V) to Moco (VI). Mechanism inferred by curator.
Step 4. Keto-enol tautomerisation. Inferred by curator.
Chemical components: bimolecular nucleophilic addition, inferred reaction step, overall product formed, keto-enol tautomerisation, hydride transfer, electron transfer, radical formation, redox reaction, cofactor used, proton transfer, radical termination
References: (PMID:18998731); (PMID:30023718); doi:10.1021/acscatal.0c02627

The enzyme is aldehyde oxidase (EC 1.2.3.1), M-CSA entry 968. Reference protein: AOX1 (Q06278) of Homo sapiens (Human).
Aldehyde oxidase is a member of the xanthine oxidase family. It is a complex molybdoenzyme containing a Mo cofactor (Moco), flavin adenine nucleotide (FAD) and two Fe2S2 clusters. The enzyme has broad substrate specificity and catalyses a wide range of reactions. This includes the oxidation of aldehydes and several N-heterocycles, as well as the reduction of some substrates. In the human liver, the enzyme plays an essential role in the detoxification of xenobiotics and contributes to the hepatic clearance of many other drugs.
